WP4259 (SBML model, repository BiGCAT-UM/imd-pathway-curation)
Converted automatically from a diagram. The converter did not recognize some arrows, so a reaction below may stand for an inhibition or another kind of link.

Publication: PMID 30587505

Folates play an essential role in one-carbon methyl transfer reactions, mediating several biological processes (e.g. DNA synthesis, epigentics by methylation, embryonic central nervous system development, cata-/anabolism of amino acids, and anabolism of thymidines, purines, and neurotransmitters. The biologically active folic acid derivative is 5,6,7,8-tetrahydrofolate (THF). Dietary folate is absorbed in the intestine, and stored in the liver for few months. [rephrased from chapter 10 of Blau et al, ISBN 3642403360 (978-3642403361)].
For more detail on MTHFR deficiency, please visit [https://www.wikipathways.org/index.php/Pathway:WP4288].
[-:-] Unknown gpml interaction type: mim-translocation [-:-] Unknown gpml interaction type: mim-translocation [-:-] Unknown gpml interaction type: mim-translocation [LINE:c60a1] Invalid interaction type. [LINE:fbacb] Invalid interaction type. [LINE:ba197] Invalid interaction type. [LINE:e9fcc] Invalid interaction type. [Label:ce1b3] Label cannot be part of reaction. Tranforming to Unknown [Label:bbca5] Label cannot be part of reaction. Tranforming to Unknown [Label:cbd88] Label cannot be part of reaction. Tranforming to Unknown [Label:c422b] Label cannot be part of reaction. Tranforming to Unknown [Label:a964c] Label cannot be part of reaction. Tranforming to Unknown [Label:d6590] Label cannot be part of reaction. Tranforming to Unknown [Label:f0939] Label cannot be part of reaction. Tranforming to Unknown [Label:e7169] Label cannot be part of reaction. Tranforming to Unknown [Label:af384] Label cannot be part of reaction. Tranforming to Unknown [Label:b147e] Label cannot be part of reaction. Tranforming to Unknown [Label:c6890] Label cannot be part of reaction. Tranforming to Unknown [Label:ada1d] Label cannot be part of reaction. Tranforming to Unknown [Label:ed7f1] Label cannot be part of reaction. Tranforming to Unknown [Label:f6416] Label cannot be part of reaction. Tranforming to Unknown [BiopaxReference:be9] Publication type is not supported. [-:-] Miriam data (PUBMED: 30587505) for aea9a already exists. Ignoring... [-:-] Miriam data (PUBMED: 30587505) for aea9a already exists. Ignoring... [-:-] Miriam data (PUBMED: 30587505) for f0bef already exists. Ignoring... [-:-] Miriam data (PUBMED: 30587505) for a8702 already exists. Ignoring... [-:-] Miriam data (PUBMED: 30587505) for a5cac already exists. Ignoring... [BiopaxReference:be9] Publication type is not supported.

Compartments: Brain (size 1); Pathway (size 1); spontaneous (size 1); comp_3 (size 1); default (size 1)

Species
- FAICAR: symbol species_0; in spontaneous; initial 0; CHEBI:18381
- Pyrimidine 
metabolism: symbol species_1; in default; initial 0
- Folic acid [default]: symbol species_2; initial 0; CHEBI:27470
- bbac4: symbol species_3; in spontaneous; initial 0
- AICAR: symbol species_4; in spontaneous; initial 0; CHEBI:2030
- FIGLU-Uria: symbol species_5; in spontaneous; initial 0; OMIM:229100. AKA Glutamate formiminotransferase deficiency
- 5-Methyl-THF [Brain]: symbol species_6; initial 0; CHEBI:15641
- 7.8-dihydropterin: symbol species_7; in spontaneous; initial 0; CHEBI:64277. Reference [PMID:30587505] does not provide info on stereochemistry
- dUMP: symbol species_8; in spontaneous; initial 0; CHEBI:17622
- Reduced folate 
carrier deficiency: symbol species_9; in default; initial 0; OMIM:601775
- MTHFD2: symbol species_10; in default; initial 0; UniProt P13995 MTHFD2. Found based on EC code for MTHFCH, information in UniProt describes this reaction.
- glycine: symbol species_11; in spontaneous; initial 0; CHEBI:15428
- MTHFD1 [spontaneous]: symbol species_12; initial 0; UniProt P11586 MTHFD1
- MTHFS: symbol species_13; in spontaneous; initial 0; Ensembl ENSG00000136371
- DHFR: symbol species_14; in spontaneous; initial 0; UniProt B0YJ76
- Heriditary Folate 
Malabsorption: symbol species_15; in default; initial 0; OMIM:229050
- Folate Receptor
Alpha Deficiency: symbol species_16; in default; initial 0; OMIM:613068
- Vitamin B12: symbol species_17; in spontaneous; initial 0; CHEBI:30411
- QDPRD: symbol species_18; in spontaneous; initial 0; OMIM:261630. AKA HYPERPHENYLALANINEMIA, TETRAHYDROBIOPTERIN-DEFICIENT, DUE TO DHPR DEFICIENCY DIHYDROPTERIDINE REDUCTASE DEFICIENCY DHPR DEFICIENCY QUINOID DIHYDROPTERIDINE REDUCTASE DEFICIENCY QDPR DEFICIENCY, Hyperphenylalaninemia, BH4-deficient, C, HPABH4C
- TS: symbol species_19; in spontaneous; initial 0; UniProt P04818 TYMS. AKA TYMS
- THF: symbol species_20; in spontaneous; initial 0; CHEBI:20506
- L-glutamic acid: symbol species_21; in spontaneous; initial 0; CHEBI:16015
- SHMT1: symbol species_22; in spontaneous; initial 0; UniProt P34896 SHMT1
- 5-Formyl-THF: symbol species_23; in spontaneous; initial 0; CHEBI:15640
- FTHFDH: symbol species_24; in spontaneous; initial 0; OMIM:613584. AKA Mitochondrial 10-formyltetrahydrofolate dehydrogenase deficiency OMIM ID only links to gene, IEMBase info: ICIMD Nosology Number 21.8.1.01
- MS: symbol species_25; in spontaneous; initial 0; UniProt Q99707 MTR
- Protein methylation: symbol species_26; in default; initial 0
- SAH: symbol species_27; in spontaneous; initial 0; CHEBI:16680
- DHFR deficiency: symbol species_28; in spontaneous; initial 0; OMIM:613839
- ATIC 
Deficiency: symbol species_29; in spontaneous; initial 0; OMIM:608688. AKA Mitochondrial 10-formyltetrahydrofolate dehydrogenase deficiency OMIM ID only links to gene, IEMBase info: ICIMD Nosology Number 21.8.1.01
- AICART: symbol species_30; in spontaneous; initial 0; UniProt P31939 ATIC. AKA ATIC, PURH
- Homocysteine: symbol species_31; in spontaneous; initial 0; CHEBI:17230
- FOLR1: symbol species_32; in default; initial 0; UniProt P15328 FOLR1. AKA Folate receptor alpha
- 5-formimino-THF: symbol species_33; in spontaneous; initial 0; CHEBI:15639
- serine: symbol species_34; in spontaneous; initial 0; CHEBI:17822
- CO2: symbol species_35; in spontaneous; initial 0; CHEBI:16526
- SHMT: symbol species_36; in spontaneous; initial 0; UniProt P34897 SHMT2. AKA SHMT2; Rhea and UniProt confirm the '2' addition, whereas the Blau book chapter only mentions SHMT.
- SAM: symbol species_37; in spontaneous; initial 0; CHEBI:67040
- N-formimidoyl-L-glutamate: symbol species_38; in spontaneous; initial 0; CHEBI:58928. Based on Rhea, the side metabolite is not Histidine
- MTHFD1 [default]: symbol species_39; initial 0; UniProt P11586 MTHFD1. Found based on EC code for MTHFCH, information in UniProt describes this reaction.
- ALDH1L2: symbol species_40; in comp_3; initial 0; UniProt Q3SY69 ALDH1L2. AKA FTHFD, mitochondrial
- FTCD: symbol species_41; in spontaneous; initial 0; UniProt O95954 FTCD. AKA FITHFCH
- c945d: symbol species_42; in default; initial 0
- MTHFD1 deficiency: symbol species_43; in spontaneous; initial 0; OMIM:172460
- formaldehyde: symbol species_44; in spontaneous; initial 0; CHEBI:1684
- Purine Metabolism: symbol species_45; in default; initial 0
- Folic acid [spontaneous]: symbol species_46; initial 0; CHEBI:27470
- p-amino-benzoyl-polyglutamate: symbol species_47; in spontaneous; initial 0. Reference [PMID:30587505] does not provide info on stereochemistry
- SLC19A1: symbol species_48; in default; initial 0; UniProt P41440 SLC19A1. AKA Folate receptor alpha
- MTHFR: symbol species_49; in spontaneous; initial 0; UniProt P42898 MTHFR
- GARTF: symbol species_50; in spontaneous; initial 0; UniProt C9JKQ7
- FTHFI: symbol species_51; in spontaneous; initial 0. AKA Formyl-THF isomerase, Formyltetrahydrofolate isomerase. There is some evidence suggesting that this protein is active in Yeast: http://bigg.ucsd.edu/universal/reactions/FTHFI ; no human counterpart has been located online 2022/09/29.
- 5-Methyl-THF [spontaneous]: symbol species_52; initial 0; CHEBI:15641
- DNA methylation: symbol species_53; in default; initial 0
- 10-Formyl-THF: symbol species_54; in spontaneous; initial 0; CHEBI:15637
- qDHF: symbol species_55; in spontaneous; initial 0. AKA quinoid DHF; SMILES: Nc1-n=C2NCC(CNc3ccc(cc3)C(=O)N[C@@H](CCC(O)=O)C(O)=O)N=c2C(=O)N=1
- NEDCASB: symbol species_56; in spontaneous; initial 0; OMIM:619121. AKA Neurodevelopmental disorder with cardiomyopathy, spasticity, and brain abnormalities
- ALDH1L1: symbol species_57; in spontaneous; initial 0; UniProt O75891 ALDH1L1. AKA FTHFD, cytosolic
- SLC46A1: symbol species_58; in spontaneous; initial 0; UniProt Q96NT5 SLC46A1. AKA PCFT
- QDPR: symbol species_59; in spontaneous; initial 0; UniProt P09417 QDPR
- iminium ion: symbol species_60; in spontaneous; initial 0; CHEBI:35286
- Formyl-GAR: symbol species_61; in spontaneous; initial 0; CHEBI:18272
- MTHFS deficiency: symbol species_62; in spontaneous; initial 0; OMIM:618367
- Methionine: symbol species_63; in spontaneous; initial 0; CHEBI:16643
- MTHFCH: symbol species_64; in default; initial 0; EC 3.5.4.9. MTHFCH: methenyl-THF cyclohydrolase
- Intestines: symbol species_65; in default; initial 0
- MTHFR deficiency: symbol species_66; in spontaneous; initial 0; OMIM:236250
- 5,10-Methylene-THF: symbol species_67; in spontaneous; initial 0; CHEBI:1989
- 5,10-Methenyl-THF: symbol species_68; in spontaneous; initial 0; CHEBI:15638
- MTHFD2L: symbol species_69; in default; initial 0; UniProt Q9H903 MTHFD2L. Found based on EC code for MTHFCH, information in UniProt describes this reaction.
- GAR: symbol species_70; in spontaneous; initial 0; CHEBI:18349
- cofactor
Protein1: symbol species_71; in Pathway; initial 0
- NH4+: symbol species_72; in spontaneous; initial 0; CHEBI:28938
- dTMP: symbol species_73; in spontaneous; initial 0; CHEBI:17013
- DHF: symbol species_74; in spontaneous; initial 0; CHEBI:15633. AKA 7,8-DHF

Reactions
1. c86fe (biochemical reaction): 10-Formyl-THF => THF + FTHFDH + CO2 + CO2
   catalysts: ALDH1L1, ALDH1L2
   rhea 10181
2. a523b (biochemical reaction): 10-Formyl-THF <=> 5-Formyl-THF
   non-essential activator: FTHFI
3. cc2a8 (biochemical reaction): 5,10-Methenyl-THF <=> 5,10-Methylene-THF + MTHFD1 deficiency
   catalyst: MTHFD1 [spontaneous]
4. ab228 (biochemical reaction): 5-formimino-THF => 5,10-Methenyl-THF + NH4+ + FIGLU-Uria
   catalyst: FTCD
   rhea 22737
5. c8df4 (biochemical reaction): MTHFD1 [spontaneous] => MTHFD1 deficiency
6. bd803 (biochemical reaction): 5,10-Methylene-THF => 5-Methyl-THF [spontaneous] + MTHFR deficiency
   catalyst: MTHFR
7. f383f (biochemical reaction): dTMP => Pyrimidine 
metabolism
8. cb940 (biochemical reaction): 5-Methyl-THF [spontaneous] + Vitamin B12 + Homocysteine => THF + Methionine
   catalyst: MS
9. c60a1: Folic acid [default] <=> Folic acid [spontaneous] + Heriditary Folate 
Malabsorption
   catalyst: SLC46A1
10. bd100 (biochemical reaction): Folic acid [spontaneous] => DHF + DHFR deficiency
   catalyst: DHFR
   PMID 30587505
11. d5d94 (biochemical reaction): SAH => Homocysteine
12. d73fc (biochemical reaction): SAM => SAH + c945d
13. eb5f0 (biochemical reaction): 10-Formyl-THF + AICAR => THF + FAICAR + ATIC 
Deficiency
   catalyst: AICART
14. a5cac (biochemical reaction): 7.8-dihydropterin => p-amino-benzoyl-polyglutamate + formaldehyde
   PMID 30587505
15. e9fcc: 5-Methyl-THF [spontaneous] <=> 5-Methyl-THF [Brain] + Folate Receptor
Alpha Deficiency
   catalyst: FOLR1
16. f0bef (biochemical reaction): 5,10-Methenyl-THF => 5-Formyl-THF
   catalyst: SHMT1
   rhea 10490, PMID 30587505
17. a8702 (biochemical reaction): qDHF => 7.8-dihydropterin + iminium ion
   PMID 30587505
18. e0771 (biochemical reaction): 5,10-Methenyl-THF + GAR => THF + Formyl-GAR
   catalyst: GARTF
19. ab26d (biochemical reaction): DHF => THF
   catalyst: DHFR
   PMID 30587505
20. f1476 (biochemical reaction): THF => qDHF + QDPRD
   catalyst: QDPR
   PMID 30587505
21. f3c14 (biochemical reaction): Methionine => SAM
22. a4dbc (biochemical reaction): FAICAR => Purine Metabolism
23. b2774 (biochemical reaction): 5,10-Methenyl-THF <=> 10-Formyl-THF
   catalyst: bbac4
   rhea 23703
24. c7873 (biochemical reaction): 5,10-Methylene-THF + dUMP => DHF + dTMP
   catalyst: TS
   rhea 12105
25. bfcfd (catalysis): Intestines => Folic acid [default]
26. ba197: 5-Methyl-THF [spontaneous] <=> 5-Methyl-THF [Brain] + Reduced folate 
carrier deficiency
   catalyst: SLC19A1
   rhea 60461
27. d9234 (biochemical reaction): MTHFD1 [default] => MTHFD1 deficiency
28. aea9a (biochemical reaction): THF + serine => 5,10-Methylene-THF + glycine + NEDCASB
   catalysts: MTHFD1 [spontaneous], SHMT, SHMT1
   rhea 15483, PMID 30587505
29. fbacb: THF <=> THF
30. c6e2a (biochemical reaction): 5-Formyl-THF => 5,10-Methenyl-THF + MTHFS deficiency
   catalyst: MTHFS
   rhea 10489, PMID 30587505
31. bee40 (catalysis): Formyl-GAR => AICAR
32. b0308 (biochemical reaction): THF + N-formimidoyl-L-glutamate => 5-formimino-THF + FIGLU-Uria + L-glutamic acid
   catalyst: FTCD
   rhea 15099